NPHP3-ACAD11 (Homo sapiens): relations recorded in Comparative Toxicogenomics Database

NPHP3-ACAD11 is affected by 17beta-estradiol [PMID 31614463]; acrolein [PMID 32845096]; all-trans-retinoic acid [PMID 33167477]; cadmium atom [PMID 35301059]; doxorubicin [PMID 29803840]; ozone [PMID 32845096]; sodium arsenite [PMID 28595984].